naphthalene
Carassius auratus, Comparative Toxicogenomics Database, MeSH C031721

Naphthalene results in increased activity of protein:
- CAT (PMID 15792630)
